Class: transporter

Ligands:
- [3H]thiamine (non-selective; human; PMID 11731220)

Target: Thiamine transporter 2
Family: SLC19 family of vitamin transporters
Genes: human SLC19A3; mouse Slc19a3; rat Slc19a3